MNXR202611: reaction in the MetaNetX namespace

Reaction: adenosine 3',5'-bisphosphate + H(+) + glycodeoxycholate 3-sulfate = 3'-phosphoadenylyl sulfate + glycodeoxycholate
Mass and charge balanced.

The same reaction in each source database:
- Rhea 77207: glycodeoxycholate + 3'-phosphoadenylyl sulfate = glycodeoxycholate 3-sulfate + adenosine 3',5'-bisphosphate + H(+)
